glycoursodeoxycholate (cpd37351) in ModelSEED biochemistry

formula C26H42NO5, charge -1; SMILES C[C@H](CCC(=O)NCC(=O)[O-])[C@H]1CC[C@H]2[C@@H]3[C@@H](O)C[C@@H]4C[C@H](O)CC[C@]4(C)[C@H]3CC[C@]12C; InChIKey GHCZAUBVMUEKKP-XROMFQGDSA-M

Synonyms: N-(3alpha,7beta-Dihydroxy-5beta-cholan-24-oyl)glycinate; N-(3alpha,7beta-dihydroxy-5beta-cholan-24-oyl)glycinate; N-ursodeoxycholoylglycinate; glycoursodeoxycholic acid; {[(3alpha,5beta,7beta)-3,7-dihydroxy-24-oxocholan-24-yl]amino}acetate

MetaCyc CPD-25857; ChEBI 132030

Formed in:
- H2O [inside] + ATP [inside] + glycoursodeoxycholate [inside] => ADP [inside] + Phosphate [inside] + H+ [inside] + glycoursodeoxycholate [outside] (rxn52880)
- H2O [inside] + ATP [inside] + GSH [inside] + glycoursodeoxycholate [inside] <=> ADP [inside] + Phosphate [inside] + GSH [outside] + H+ [inside] + glycoursodeoxycholate [outside] (rxn56086)
Consumed in:
- NADP + glycoursodeoxycholate <=> NADPH + H+ + 7-oxoglycolithocholate (rxn56636)